Pathway figure: Regulatory functions of TCL1 in the metabolic transition pluripotent embryonic stem cells undergo to generate differentiated somatic cells
Paper: The TCL1 function revisited focusing on metabolic requirements of stemness. Maria Teresa Fiorenza, et al. Cell Cycle. 2019;18(22):3055-3063. PMC6816351, F2

Caption: Regulatory functions of TCL1 in the metabolic transition pluripotent embryonic stem cells undergo to generate differentiated somatic cells. KLF4/OCT4 mediated-upregulation of TCL1 increases glycolysis in ESC-like pluripotent stem cells by activating the AKT/mTOR pathway. At the same time, TCL1 also suppresses mitochondrial biogenesis and oxygen consumption via PnPase. The gradual loss of pluripotency potential of ESCs during early embryo development is associated with the down-regulation of TCL1 expression, which promotes the metabolic shift toward the oxidative phosphorylation metabolism typical of differentiating cells.
